Organism: Escherichia coli K-12 MG1655
Source: EcoCyc 27.1

Steps:
1. (R)-2-hydroxyglutarate + an oxidized electron acceptor => 2-oxoglutarate + a reduced electron acceptor (EC 1.1.99.39)
   enzyme: D-2-hydroxyglutarate dehydrogenase, encoded by ydiJ (b1687); cofactors: FAD, [FeS] iron-sulfur cluster; inhibited by Mn2+, Co2+, Zn2+, Ni2+; Km 2-oxoglutarate 83 µM; kcat 2-oxoglutarate 13.9 /s; evidence: experimental, PMID 36144368
   follows step 2
2. 2-oxoglutarate + NADH + H+ <=> (R)-2-hydroxyglutarate + NAD+ (EC 1.1.1.399)
   enzyme: 2-oxoglutarate reductase ((R)-2-hydroxyglutarate-forming), encoded by serA (b2913); inhibited by 3-phospho-hydroxypyruvate (competitive), 2-hydroxyglutarate (competitive), glycine (allosteric), L-serine (allosteric), 2-oxoglutarate (competitive), 3-phospho-D-glycerate (noncompetitive); Km 2-oxoglutarate 450 µM, (R)-2-hydroxyglutarate 370 µM, 2-oxoglutarate 88 µM; kcat 2-oxoglutarate 2.1 /s, 2-oxoglutarate 33.3 /s, (R)-2-hydroxyglutarate 0.71 /s; evidence: experimental, PMID 8550422, 9712860, 8798520, 10026144, 10852732, 12199695, 16363798, 31344342. Note: Both D- and L-2-hydroxyglutarate are substrates/products of the enzyme. The Km for D-2-hydroxyglutarate is 370 µM, while the Km for L-2-hydroxyglutarate is 2.9 mM. Kinetics and inhibitors of this reaction have been studied in detail [PMID 8550422].
   follows step 3
3. 3-phospho-D-glycerate + NAD+ <=> H+ + 3-phospho-hydroxypyruvate + NADH (EC 1.1.1.95)
   enzyme: D-3-phosphoglycerate dehydrogenase, encoded by serA (b2913); inhibited by L-serine (allosteric), glycine (allosteric); Km 3-phospho-hydroxypyruvate 68 µM, 3-phospho-hydroxypyruvate 3.2 µM, 3-phospho-D-glycerate 1200 µM; kcat 3-phospho-hydroxypyruvate 3.1 /s, 3-phospho-hydroxypyruvate 27.8 /s, 3-phospho-D-glycerate 0.55 /s; evidence: experimental, PMID 8550422, 10026144, 12199695, 18776184, 31303896, 31344342. Note: The E. coli B enzyme was first purified and extensively characterized; e.g. [PMID 4384871, 4296829, 4296830, 4361732, 234462].
4. 3-phospho-hydroxypyruvate + L-glutamate <=> 3-phospho-L-serine + 2-oxoglutarate (EC 2.6.1.52)
   enzyme: 3-phosphoserine aminotransferase, encoded by serC (b0907); cofactors: pyridoxal 5'-phosphate; Km 3-phospho-hydroxypyruvate 15 µM, 3-phospho-L-serine 17 µM; evidence: experimental, PMID 3518706, 8706854
5. 3-phospho-L-serine + H2O => L-serine + phosphate (EC 3.1.3.3; location: periplasmic space (sensu Gram-negative Bacteria), cytosol)
   enzyme: 3-phospho-L-serine phosphatase, encoded by phoA (b0383); evidence: experimental
   enzyme: phosphoserine phosphatase, encoded by serB (b4388); cofactors: Mg2+; inhibited by L-serine, fluoride; Km 3-phospho-L-serine 97 µM; kcat 3-phospho-L-serine 66 /s; evidence: experimental, PMID 14086727, 16990279. Note: The L isomer of phosphoserine is the preferred substrate [PMID 14086727]. Unfortunately, [PMID 16990279] did not specify the phosphoserine isomer used in their assay.
   enzyme: 3-phosphoserine phosphatase, encoded by aphA (b4055); evidence: experimental, PMID 9011040
6. L-serine + a tetrahydrofolate-glutamate <=> glycine + a 5,10-methylene-tetrahydrofolate + H2O (EC 2.1.2.1)
   enzyme: 5,10-methylenetetrahydrofolate:glycine hydroxymethyltransferase, encoded by glyA (b2551); cofactors: pyridoxal 5'-phosphate; inhibited by chloride (competitive), D-alanine, methylmethanethiosulfonate, 5,5'-dithio-bis-2-nitrobenzoate; Km glycine 250 µM, a tetrahydrofolate-glutamate 7.3 µM, L-serine 140 µM; kcat L-serine 11.4 /s; evidence: experimental, PMID 14276110, 4550600, 3891721, 3512553, 1731867, 1517215, 8226831, 7925461, 9523719, 10858298, 17341210, 19019081, 19883126. Note: Partial purification and characterization of glycine hydroxymethyltransferase reported in [PMID 4550600] used E. coli 113-3 (ATCC 11105), an E. coli W auxotroph.  The Kd for glycine is 850 µM [PMID 3891721]. The Kd for PLP is 5 nM [PMID 19883126].

Genes (7): ydiJ, serA, serC, phoA, serB, aphA, glyA

Pathway name: superpathway of L-serine and glycine biosynthesis I

Identifier: SER-GLYSYN-PWY-1
Pathway class: Amino Acids Biosynthesis
Sub-pathways: L-serine biosynthesis; glycine biosynthesis I
